Minalrestat (USAN/INN)
KEGG drug D03805

Properties
  Formula: C19H11BrF2N2O4
  Exact mass: 447.9870
  Mol weight: 449.20

Efficacy
  Hypoglycemic, Aldose reductase inhibitor

Targets
  AKR1B1

Pathways of the targets
  Fructose and mannose metabolism (hsa00051)
  Galactose metabolism (hsa00052)

Class
  Antidiabetic agent
  DG01882  Aldose reductase inhibitor

Classification
  Drug groups > Antidiabetic agent > DG01882  Aldose reductase inhibitor
  Target-based classification of drugs > Enzymes > Oxidoreductases (EC1) > Dehydrogenases > AKR1B1

Cross-references
  CAS: 129688-50-2
  PubChem: 17397893
  ChEBI: 177696
  LigandBox: D03805
  NIKKAJI: J598.815B
